Pathway: spermidine biosynthesis
Organism: Pyrococcus horikoshii (strain ATCC 700860 / DSM 12428 / JCM 9974 / NBRC 100139 / OT-3)

Class: Amine and polyamine biosynthesis

Sub-pathway: spermidine from putrescine
Step 1 of 1: Polyamine aminopropyltransferase, gene speE (PH0211), UniProt O57950, EC 2.5.1.16
  S-adenosyl 3-(methylsulfanyl)propylamine + putrescine = S-methyl-5'-thioadenosine + spermidine + H(+) [RHEA:12721]
  Location: Cytoplasm
  Function: Catalyzes the irreversible transfer of a propylamine group from the amino donor S-adenosylmethioninamine (decarboxy-AdoMet) to putrescine (1,4-diaminobutane) to yield spermidine.
  Evidence for the pathway: by sequence model
